# ins-3
Organism: Caenorhabditis elegans
Protein name: Probable insulin-like peptide beta-type 3

Receptors in cell-cell communication lists:
- daf-2 (Insulin-like receptor): listed by Armingol 2022; Insulin signaling; secreted; ILP to IGFR; literature supported